Organism: Homo sapiens

Regulation collected from pathway and interaction resources:
- YY1 (Transcriptional repressor protein YY1) induces transcription of [this gene product] [DoRothEA-A, ENCODE-proximal, HOCOMOCO, JASPAR, ORegAnno, DoRothEA confidence A; PMID 22951020]

Intercellular roles and location: intracellular

Target: COQ5
Identifier: Q5HYK3
Protein name: 2-methoxy-6-polyprenyl-1,4-benzoquinol methylase, mitochondrial